MAP4K3 (Homo sapiens): relations recorded in Comparative Toxicogenomics Database
This database curates links between chemicals and genes. Its gene-to-gene pairs are inferred by rule, often only because both genes are linked to the same chemical, so the cited papers may not show a direct effect.

MAP4K3 has its expression controlled by PPARG [PMID 16197558].
MAP4K3 has its state changed by ADIPOQ [PMID 19081562, 23019147]; AKR1C3 [PMID 19010312, 20036328, 23019147]; AQP7 [PMID 11972053, 32406909]; AQP9 [PMID 11972053, 19341753, 32406909]; AS3MT [PMID 28537708, 32406909]; BMP15 [PMID 22366471, 23019147]; BMP2 [PMID 23019147, 23313114]; CGA [PMID 19501113, 20378682, 22451503, 23019147]; CGB3 [PMID 8263139, 18191855, 19368227, 20130263, 22429990, 22461451 and 2 more]; CGB5 [PMID 8263139, 18191855, 19368227, 20130263, 22429990, 22461451 and 2 more]; CGB8 [PMID 8263139, 18191855, 19368227, 20130263, 22429990, 22461451 and 2 more]; COMT [PMID 15288375, 23019147]; CTSL [PMID 23968587, 32406909]; CYP19A1 [PMID 9435150, 16024248, 16030167, 16054388, 16569475, 21259292 and 4 more]; CYP1A1 [PMID 23019147, 31374317]; CYP2C19 [PMID 9714305, 23019147]; ESR1 [PMID 16061840, 23019147]; ESRRA [PMID 20351196, 23019147]; FGF8 [PMID 23019147]; FGF9 [PMID 22798350, 23019147]; FSHB [PMID 8263139, 17028438, 18535249, 19081562, 19501113, 22067323 and 12 more]; GDF9 [PMID 22366471, 23019147]; GSTO1 [PMID 16930657, 32406909]; HSD17B1 [PMID 16054388, 18855374, 23019147]; HSD17B12 [PMID 16166196, 17280614, 17641292, 23019147].
MAP4K3 has its state changed by HSD17B2 [PMID 16054388, 23019147]; HSD17B4 [PMID 16054388, 23019147]; HSD17B7 [PMID 16054388, 23019147]; IGF1 [PMID 17656051, 19081562, 21239528, 21315524, 22798350, 23019147 and 2 more]; IGF2 [PMID 23019147, 24055520]; LHB [PMID 8263139, 19394185, 23019147, 23433069]; NAMPT [PMID 23019147, 23315983]; PNP [PMID 12928150, 19248796, 32406909]; PRL [PMID 2943108, 12650681, 23019147]; SLCO1B1 [PMID 16479312, 32406909]; SULT1E1 [PMID 23019147]; TGFB1 [PMID 18635743, 23019147]; TNF [PMID 9405407, 9712898, 16030167, 23019147].
MAP4K3 is affected by (-)-epigallocatechin 3-gallate [PMID 22079256]; 17beta-estradiol [PMID 23019147]; 2,3,7,8-tetrachlorodibenzodioxine [PMID 20106945, 21632981, 33387578]; Aflatoxin B2 alpha [PMID 30157460]; Arsenic Trioxide [PMID 20458559]; Copper [PMID 30911355]; FR900359 [PMID 37730182]; Glyphosate [PMID 31295307]; Resveratrol [PMID 23557933]; aflatoxin B1 [PMID 27153756, 30157460]; aristolochic acid A [PMID 33212167]; arsenite(3-) [PMID 32406909]; benzo[a]pyrene [PMID 20064835, 30157460]; benzo[a]pyrene diol epoxide I [PMID 19150397]; benzo[e]pyrene [PMID 30157460]; bisphenol A [PMID 23019147]; bortezomib [PMID 20977926]; cadmium atom [PMID 35301059]; chelator [PMID 30911355]; ciglitazone [PMID 16197558]; cobalt dichloride [PMID 19376846]; cyclosporin A [PMID 25562108]; doxorubicin [PMID 29803840]; formaldehyde [PMID 20655997]; irinotecan [PMID 18927307].
MAP4K3 is affected by methapyrilene [PMID 30157460]; potassium chromate [PMID 22079256]; sulindac [PMID 11906190]; valproic acid [PMID 23179753, 25979313].
MAP4K3 is in a complex with ESR1; G3BP1.